RHEA:24404: hydroxymethylglutaryl-CoA lyase

Enzyme classification: EC 4.1.3.4, hydroxymethylglutaryl-CoA lyase
Equation: (3S)-3-hydroxy-3-methylglutaryl-CoA = acetoacetate + acetyl-CoA
Left side:
- (3S)-3-hydroxy-3-methylglutaryl-CoA [(3S)-3-hydroxy-3-methylglutaryl-CoA(5−)]: CHEBI:43074; formula C27H39N7O20P3S, charge -5; SMILES CC(C)(COP(=O)([O-])OP(=O)([O-])OC[C@H]1O[C@@H](n2cnc3c(N)ncnc32)[C@H](O)[C@@H]1OP(=O)([O-])[O-])[C@@H](O)C(=O)NCCC(=O)NCCSC(=O)C[C@@](C)(O)CC(=O)[O-]
Right side:
- acetoacetate: CHEBI:13705; formula C4H5O3, charge -1; SMILES CC(=O)CC(=O)[O-]
- acetyl-CoA [acetyl-CoA(4−)]: CHEBI:57288; formula C23H34N7O17P3S, charge -4; SMILES CC(=O)SCCNC(=O)CCNC(=O)[C@H](O)C(C)(C)COP(=O)([O-])OP(=O)([O-])OC[C@H]1O[C@@H](n2cnc3c(N)ncnc32)[C@H](O)[C@@H]1OP(=O)([O-])[O-]
Reaction SMILES (left to right): CC(C)(COP(=O)([O-])OP(=O)([O-])OC[C@H]1O[C@@H](N2C=NC3=C2N=CN=C3N)[C@H](O)[C@@H]1OP(=O)([O-])[O-])[C@@H](O)C(=O)NCCC(=O)NCCSC(=O)C[C@@](C)(O)CC(=O)[O-]>>CC(=O)CC(=O)[O-].CC(=O)SCCNC(=O)CCNC(=O)[C@H](O)C(C)(C)COP(=O)([O-])OP(=O)([O-])OC[C@H]1O[C@@H](N2C=NC3=C2N=CN=C3N)[C@H](O)[C@@H]1OP(=O)([O-])[O-]
Status: approved, chemically balanced.
Gene Ontology function: GO:0004419 hydroxymethylglutaryl-CoA lyase activity
Cross-references: MetaCyc HYDROXYMETHYLGLUTARYL-COA-LYASE-RXN; Reactome R-HSA-6788597.2; Reactome R-HSA-74180.3; KEGG R01360

Enzymes curated in Swiss-Prot (15 proteins, 12 organisms):
- Homo sapiens (Human): HMGCL, Hydroxymethylglutaryl-CoA lyase, mitochondrial (P35914; experimental; PMID:22847177, PMID:22865860); HMGCLL1, 3-hydroxy-3-methylglutaryl-CoA lyase, cytoplasmic (Q8TB92; experimental; PMID:22847177, PMID:22865860)
- Pseudomonas aeruginosa (strain ATCC 15692 / DSM 22644 / CIP 104116 / JCM 14847 / LMG 12228 / 1C / PRS 101 / PAO1): liuE, 3-hydroxy-3-isohexenylglutaryl-CoA/hydroxy-methylglutaryl-CoA lyase (Q9I2A0; experimental; PMID:19597963)
- Arabidopsis thaliana (Mouse-ear cress): HMGCL, Hydroxymethylglutaryl-CoA lyase, mitochondrial (O81027)
- Bacillus subtilis (strain 168): yngG, Hydroxymethylglutaryl-CoA lyase YngG (O34873)
- Bos taurus (Bovine): HMGCL, Hydroxymethylglutaryl-CoA lyase, mitochondrial (Q29448; by similarity)
- Danio rerio (Zebrafish) (Brachydanio rerio): hmgcll1, 3-hydroxy-3-methylglutaryl-CoA lyase, cytoplasmic (A8WG57)
- Gallus gallus (Chicken): HMGCL, Hydroxymethylglutaryl-CoA lyase, mitochondrial (P35915; by similarity)
- Macaca fascicularis (Crab-eating macaque) (Cynomolgus monkey): HMGCL, Hydroxymethylglutaryl-CoA lyase, mitochondrial (Q8HXZ6; by similarity)
- Mus musculus (Mouse): Hmgcl, Hydroxymethylglutaryl-CoA lyase, mitochondrial (P38060; by similarity); Hmgcll1, 3-hydroxy-3-methylglutaryl-CoA lyase, cytoplasmic (Q8JZS7)
- Pongo abelii (Sumatran orangutan) (Pongo pygmaeus abelii): HMGCL, Hydroxymethylglutaryl-CoA lyase, mitochondrial (Q5R9E1; by similarity)
- Pseudomonas mevalonii: mvaB, Hydroxymethylglutaryl-CoA lyase (P13703; by sequence model)
- Rattus norvegicus (Rat): Hmgcll1, 3-hydroxy-3-methylglutaryl-CoA lyase, cytoplasmic (D4A5C3); Hmgcl, Hydroxymethylglutaryl-CoA lyase, mitochondrial (P97519; by similarity)

Literature: PMID:19597963, PMID:1304393, PMID:8440722, PMID:8027038, PMID:22865860, PMID:22847177, PMID:15122894
